maltodextrin(m) (cpd16139) in ModelSEED biochemistry

Formed in:
- H2O + amylopectin(n) <=> maltodextrin(m) + amylopectin(n-m) (rxn11056)
- H2O + amylose(n) <=> maltodextrin(m) + amylose(n-m) (rxn11059)